Reaction: D-mannose (MNXM1364107) + (alpha-D-mannosyl)6-beta-D-mannosyl-diacetylchitobiosyl-L-asparagine (protein) (MNXM6537) = (alpha-D-mannosyl)7-beta-D-mannosyl-diacetylchitobiosyl-L-asparagine, isoform C (protein) (MNXM9454) + H2O (WATER)
Not balanced or not checked.

The same reaction in each source database:
- BiGG: (alpha-D-mannosyl)6-beta-D-mannosyl-diacetylchitobiosyl-L-asparagine (protein) + D-Mannose = H2O H2O + (alpha-D-mannosyl)7-beta-D-mannosyl-diacetylchitobiosyl-L-asparagine, isoform C (protein)

Names: Mannosyl-oligosaccharide 1,2-alpha-mannosidase, Golgi apparatus

Source identifiers: BiGG MM7Cbg
MetaNetX MNXR101650
